KCNJ12 (Homo sapiens): relations recorded in Comparative Toxicogenomics Database
This database curates links between chemicals and genes. Its gene-to-gene pairs are inferred by rule, often only because both genes are linked to the same chemical, so the cited papers may not show a direct effect.

KCNJ12 has its expression controlled by INS [PMID 28628672]; NOG [PMID 27188386]; TGFB1 [PMID 30165855].
KCNJ12 is affected by 17beta-estradiol [PMID 30165855]; 3-isobutyl-1-methyl-7H-xanthine [PMID 28628672]; 4,4'-sulfonyldiphenol [PMID 28628672]; Aflatoxin B2 alpha [PMID 30157460]; N(alpha)-methyl-L-tryptophan [PMID 31054353]; aflatoxin B1 [PMID 30157460]; all-trans-retinoic acid [PMID 23724009]; arsenite(3-) [PMID 23974009]; barium(0) [PMID 11283229, 15958527]; benzo[a]pyrene [PMID 27901495, 30157460]; benzo[e]pyrene [PMID 30157460]; bis(2-ethylhexyl) phthalate [PMID 31163220]; bisphenol A [PMID 28628672, 31601247]; butanal [PMID 26079696]; carbamazepine [PMID 25979313]; dexamethasone [PMID 28628672]; dorsomorphin [PMID 27188386]; entinostat [PMID 26272509, 27188386]; fulvestrant [PMID 31601247]; indometacin [PMID 28628672]; mercury dibromide [PMID 26272509, 27188386]; methapyrilene [PMID 30157460]; nickel atom [PMID 25583101]; phenylmercury acetate [PMID 26272509, 27188386]; propanal [PMID 26079696].
KCNJ12 is affected by silicon dioxide [PMID 23806026]; testosterone enanthate [PMID 17440010]; triclosan [PMID 30510588]; valproic acid [PMID 25979313, 29154799].